MNXR195152: laccase

Reaction: dopamine (MNXM205) + O2 (MNXM735438) = Acceptor (MNXM8975) + 2 H2O (WATER)
Not balanced or not checked.
Compounds:
- dopamine (MNXM205; chebi:59905), C8H12NO2, charge 1, SMILES [NH3+]CCC1=CC=C(O)C(O)=C1
- O2 (MNXM735438; chebi:15379), O2, charge 0, SMILES O=O
- Acceptor (MNXM8975; keggC:C00028)
- H2O (WATER; mnx:WATER), H2O, charge 0, SMILES [H]O[H]
EC numbers: 1.10.3.2 (laccase)

The same reaction in each source database:
- SABIO-RK 15766: O2 + Dopamine = 2 H2O + Oxidized donor
